Organism: Homo sapiens
Source: CollecTRI2 (part 4 of 4)
Regulator class: transcription cofactor
Content: signed links from curated resources and from text mining of abstracts (ExTRI2); counts in brackets are statements of an increase or a decrease

Repressed targets, continued:
- GSX2: ExTRI2; PMID 15708565
- GUCA2A: ExTRI2 (1 up, 1 down); PMID 32037952
- GUCY2C: ExTRI2 (0 up, 4 down); PMID 34954189, 32037952
- HAL: ExTRI2; PMID 28755500
- HBP1: ExTRI2 (0 up, 2 down); PMID 33769664, 26780942, 34728806
- HDAC1: ExTRI2; PMID 18851995
- HECTD1 (HECT domain E3 ubiquitin protein ligase 1): ExTRI2; PMID 29263426
- HESX1: ExTRI2 (1 up, 1 down); PMID 19799869, 16678101
- HMGB2: ExTRI2; PMID 31219186
- HMGCS2 (3-hydroxy-3-methylglutaryl-CoA synthase 2): ExTRI2 (0 up, 4 down); PMID 31546785, 34274945
- HMOX1: ExTRI2; PMID 31845225
- HNF4G: ExTRI2; PMID 37309673
- HOTAIR: ExTRI2 (1 up, 2 down); PMID 24788418, 25883211, 4114973
- HOXB13: ExTRI2; PMID 31815008
- HPGD: ExTRI2; PMID 23033009
- HPRT1: ExTRI2; PMID 32434961
- HSPA1B (heat shock protein family A (Hsp70) member 1B): ExTRI2; PMID 31226691
- HSPA5: ExTRI2; PMID 22152317, 20811694
- HSPA6: ExTRI2 (0 up, 2 down); PMID 37749917
- HULC: ExTRI2; PMID 31857775
- HYCC1: ExTRI2, TFactS (0 up, 5 down); PMID 10910037
- IBSP: ExTRI2; PMID 21344492
- ID1: ExTRI2; PMID 24861919, 16150699
- ID4: ExTRI2 (0 up, 2 down); PMID 23955570, 31819510, 37881683
- IDH1: ExTRI2; PMID 33578097
- IFIT1: ExTRI2 (0 up, 2 down); PMID 23785285, 30004146
- IFIT2: ExTRI2 (0 up, 4 down); PMID 29245969, 31292489
- IFNB1: ExTRI2 (4 up, 3 down); PMID 23785285, 30004146, 26459757, 22904301, 25417649
- IGF1R: ExTRI2; PMID 34915523, 29895971
- IGFBP6: ExTRI2, TFactS (0 up, 4 down); PMID 14737101, 18985860, 17601559
- IL13: ExTRI2 (1 up, 1 down); PMID 29456669, 24250816
- IL17A: ExTRI2 (1 up, 1 down); PMID 28147310, 28422756
- IL1B (interleukin 1 beta): ExTRI2 (3 up, 3 down); PMID 32034308, 31573051, 30919957, 31533383, 25241462, 35297048, 26322419, 32587587
- IL1R2: ExTRI2; PMID 26530134
- IL25: ExTRI2 (1 up, 1 down); PMID 30075370, 34507835
- IL5: ExTRI2; PMID 29456669
- INA: ExTRI2 (0 up, 2 down); PMID 32046907, 37226398
- ING4: ExTRI2; PMID 31611970
- INHBB: ExTRI2, TFactS (2 up, 3 down); PMID 12782598, 20454446, 6550758
- INSR: ExTRI2 (0 up, 2 down); PMID 23272157, 21622565
- IRAK1: ExTRI2 (1 up, 1 down); PMID 19958059, 36985977
- IRF1: ExTRI2; PMID 31292489
- IRF3: ExTRI2 (1 up, 1 down); PMID 32272583, 23081841
- IRF8: ExTRI2 (3 up, 2 down); PMID 24101380, 25416805, 28388578
- IRS2: ExTRI2 (1 up, 1 down); PMID 19221108, 23296977
- ISM1: ExTRI2 (1 up, 1 down); PMID 31000732, 21565795
- ISYNA1: TFactS; PMID 15592430
- JARID2: ExTRI2; PMID 32135463
- JUP: ExTRI2 (0 up, 7 down); PMID 31131404, 16936006, 23555187, 25195860
- KCND3 (potassium voltage-gated channel subfamily D member 3): ExTRI2; PMID 36711918, 37880339, 37873566
- KCNQ1: ExTRI2 (0 up, 2 down); PMID 28373572
- KCNQ1OT1: ExTRI2 (2 up, 1 down); PMID 26868975
- KDM6A (lysine demethylase 6A): ExTRI2; PMID 32446375, 37060821
- KHDRBS1: ExTRI2 (1 up, 1 down); PMID 37792222, 34774660
- KIF11: ExTRI2; PMID 24089139
- KIF23 (kinesin family member 23): ExTRI2 (2 up, 1 down); PMID 34014023, 35524313, 36522719
- KIF2C: ExTRI2; PMID 32748349, 37142638
- KL: ExTRI2 (1 up, 4 down); PMID 28515153, 33482150, 26499380
- KLC1: ExTRI2 (0 up, 2 down); PMID 34218156
- KLF15 (KLF transcription factor 15): ExTRI2; PMID 36755591
- KLF2: ExTRI2; PMID 23884445, 34623920
- KLRK1: ExTRI2; PMID 33484773
- KRT1: ExTRI2, TFactS (1 up, 1 down); PMID 12200448, 24658506
- KRT18: ExTRI2 (2 up, 3 down); PMID 31933930, 20008139, 37190245, 26108805, 29363789
- KRT8: ExTRI2 (1 up, 1 down); PMID 32109549, 20008139
- LCN2: ExTRI2; PMID 29920228, 30404645, 32204099
- LILRB1: ExTRI2; PMID 35213267
- LIMA1: ExTRI2, TFactS (0 up, 2 down); PMID 15979100, 33802279
- LIN28B: ExTRI2; PMID 30958882
- LINC01189: ExTRI2; PMID 34513288
- LMX1A: ExTRI2 (2 up, 2 down); PMID 27048518, 24287202, 26049140, 33585699
- LMX1B (LIM homeobox transcription factor 1 beta): ExTRI2 (2 up, 2 down); PMID 16495310, 26164566, 22276170
- LONP1: ExTRI2; PMID 30038898
- LPL: ExTRI2 (0 up, 3 down); PMID 20627088, 23318137, 18724692, 21070846
- LRP1: ExTRI2, TFactS; PMID 15473860, 34488598
- LRP4: ExTRI2; PMID 34847690
- LYVE1: ExTRI2 (2 up, 1 down); PMID 16474850, 34658910
- LZTFL1: ExTRI2; PMID 28423523
- MAGI2 (membrane associated guanylate kinase, WW and PDZ domain containing 2): ExTRI2 (1 up, 1 down); PMID 31820855, 20720115, 31131404
- MAP1LC3A: ExTRI2 (0 up, 4 down); PMID 30550847, 35654241, 29449540, 28415949
- MAP3K5: ExTRI2; PMID 21515258
- MAPK14: ExTRI2; PMID 26322419
- MARVELD3: ExTRI2 (0 up, 3 down); PMID 33045079
- MAT2A: ExTRI2 (0 up, 2 down); PMID 32108965
- MEN1: ExTRI2; PMID 24885795
- MEST: ExTRI2 (1 up, 1 down); PMID 24347469, 32632270
- MFSD2A: ExTRI2; PMID 35615065, 32923627
- MGAT3: ExTRI2 (1 up, 5 down); PMID 21115490, 29223528, 24619415
- MIR100HG: ExTRI2 (0 up, 3 down); PMID 35247921
- MIR107: ExTRI2; PMID 18433021, 37626921
- MIR122: ExTRI2 (0 up, 2 down); PMID 19607815, 24863942
- MIR1297: ExTRI2; PMID 32052658
- MIR132: ExTRI2; PMID 28921929
- MIR140: ExTRI2; PMID 21872590
- MIR141 (microRNA 141): ExTRI2; PMID 21761366
- MIR145: ExTRI2 (0 up, 2 down); PMID 28921929
- MIR15B: ExTRI2 (0 up, 2 down); PMID 33519190, 32418959
- MIR183: ExTRI2 (2 up, 2 down); PMID 24335145, 29541213, 31538425
- MIR185: ExTRI2; PMID 33818283
- MIR203A: ExTRI2; PMID 26307673
- MIR27A: ExTRI2; PMID 28122350
- MIR29A: ExTRI2; PMID 27460630, 24096265
- MIR320A: ExTRI2 (0 up, 2 down); PMID 32098696, 28356931
- MIR34A: ExTRI2 (1 up, 1 down); PMID 25792709, 26567713
- MIR370: ExTRI2; PMID 28539830
- MIR496: ExTRI2; PMID 32427740
- MIR580 (microRNA 580): ExTRI2; PMID 34516354
- MIR6089: ExTRI2; PMID 32058212
- MIR625: ExTRI2; PMID 32423818
- MIR96: ExTRI2 (1 up, 2 down); PMID 24335145, 24931370
- MKX: ExTRI2 (0 up, 3 down); PMID 28750046, 36546925
- MLKL: ExTRI2; PMID 36114543
- MMP10: ExTRI2 (2 up, 2 down); PMID 35000533, 21098706, 29549123
- MMP12: ExTRI2 (1 up, 1 down); PMID 17001188, 24627968, 25929950
- MMP16: ExTRI2 (1 up, 1 down); PMID 16651426
- MMP20: ExTRI2; PMID 30066216
- MOGAT2: ExTRI2; PMID 37591442
- MRC1: ExTRI2; PMID 34080032
- MSTN: ExTRI2; PMID 21248078
- MTOR: ExTRI2 (3 up, 3 down); PMID 19403928, 30713111, 18768809, 31067445, 30396954, 29666061, 28105169, 37759479
- MUC5AC: ExTRI2 (1 up, 1 down); PMID 22389405, 37245290, 36738214, 34534538
- MXD1: TFactS; PMID 12907606
- MYBL2 (MYB proto-oncogene like 2): TFactS; PMID 16959035
- MYH9: ExTRI2 (1 up, 1 down); PMID 35114328, 35296779
- MYOCD (myocardin): ExTRI2; PMID 19620969
- NCAM1: ExTRI2 (0 up, 2 down); PMID 26255203
- NFAT5: ExTRI2; PMID 36652182, 30279231
- NFKBIA: ExTRI2, TFactS (1 up, 1 down); PMID 16959035, 17569795
- NHERF1: ExTRI2 (0 up, 3 down); PMID 29551770, 36411429
- NKD1: ExTRI2, TFactS (4 up, 7 down); PMID 15473860, 21199802, 30825095, 31164916, 37857014, 16488995, 27846906, 29263426 and 5 more
- NKD2: ExTRI2; PMID 34680448, 29263426
- NKX2-2 (NK2 homeobox 2): TFactS; PMID 16950124
- NLK: ExTRI2 (1 up, 1 down); PMID 23416699, 27806760, 24019581
- NOTCH2: ExTRI2 (1 up, 1 down); PMID 21437251, 29786110
- NOTCH3: ExTRI2; PMID 23684539
- NPHS1: ExTRI2 (1 up, 3 down); PMID 30389854, 21832980, 24392227, 19628668, 29069662
- NPHS2 (NPHS2 stomatin family member, podocin): ExTRI2; PMID 28277542
- NPY: ExTRI2; PMID 24270001
- NQO1: ExTRI2; PMID 31845225
- NR0B2: ExTRI2; PMID 33046820, 32807788
- NR1H4: ExTRI2 (0 up, 3 down); PMID 28714273, 31832572, 37579970
- NR3C1: ExTRI2 (1 up, 1 down); PMID 15972952, 16186500
- NRIP1: ExTRI2; PMID 26213846
- NTN1: ExTRI2; PMID 23487315
- NUP62: ExTRI2; PMID 33316295
- OAS2: ExTRI2; PMID 34516354
- OGFRP1: ExTRI2; PMID 29997441
- OLIG2: ExTRI2; PMID 33187539
- OLR1: ExTRI2; PMID 25436422, 37427890
- OVOL1: ExTRI2 (2 up, 1 down); PMID 11983900, 24126846, 17049212
- PAK1: ExTRI2 (1 up, 1 down); PMID 27122002, 37326327
- PAX4: ExTRI2; PMID 34409981
- PAX5: ExTRI2; PMID 16356858
- PAX7: ExTRI2 (1 up, 1 down); PMID 30945349, 26621269
- PCDH10: ExTRI2; PMID 31820855
- PCDH7: ExTRI2; PMID 28371892
- PCDH9: ExTRI2; PMID 20615089, 28371892
- PDCD2: ExTRI2; PMID 19958059
- PDCD4: ExTRI2; PMID 34672248, 17828298
- PDCD5: TFactS; PMID 16959035
- PDCD6IP (programmed cell death 6 interacting protein): TFactS; PMID 16959035
- PDE2A: ExTRI2; PMID 21565795
- PDGFRB: ExTRI2 (1 up, 1 down); PMID 19690384, 32586983, 24747916
- PDHA1: ExTRI2; PMID 36071546
- PDP1: ExTRI2 (0 up, 3 down); PMID 31160540, 29079469, 29301575
- PDX1: ExTRI2 (2 up, 2 down); PMID 32361558, 30290242, 16611688, 17317781
- PECAM1: ExTRI2; PMID 33519531, 15585417
- PER2: ExTRI2 (1 up, 1 down); PMID 19106159, 36465103
- PERP: ExTRI2; PMID 19958059
- PHLDA2: ExTRI2 (1 up, 1 down); PMID 26868975, 36061148
- PHYHIP (phytanoyl-CoA 2-hydroxylase interacting protein): ExTRI2; PMID 21565795
- PITX3: ExTRI2 (1 up, 1 down); PMID 30176346, 33195246, 32434961
- PLAC8: ExTRI2; PMID 32934697, 35497881
- PLAGL2: ExTRI2 (1 up, 1 down); PMID 34331612, 31827238, 28259923
- PLEKHO1: ExTRI2; PMID 36304155
- PLVAP: ExTRI2 (0 up, 2 down); PMID 35615065, 30932814
- PPARG: ExTRI2, TFactS (13 up, 58 down); PMID 15665104, 31752244, 27592552, 20627088, 24530909, 22706027, 19840939, 35231655 and 58 more
- PPARGC1B: ExTRI2; PMID 20519122
- PPM1D: ExTRI2 (1 up, 1 down); PMID 34930892
- PPME1: ExTRI2 (3 up, 1 down); PMID 31714894
- PRDM16: ExTRI2; PMID 22094186
- PRKCD: ExTRI2; PMID 20236250
- PRKD1: ExTRI2 (0 up, 6 down); PMID 29108267, 17979146, 26895471
- PRKG1: ExTRI2 (1 up, 1 down); PMID 28808213, 18260092
- PRRT2: ExTRI2; PMID 19018094
- PSEN1: ExTRI2; PMID 24934177
- PTEN: ExTRI2, TFactS (3 up, 6 down); PMID 16959035, 21297666, 34526907, 37229651, 23321667, 32468003, 15579911, 26501139 and 1 more
- PTK2B: ExTRI2; PMID 29152756, 35646891
- QRSL1: ExTRI2; PMID 18715946
- RAD51: ExTRI2 (1 up, 1 down); PMID 24036252, 33660437
- RAE1: ExTRI2; PMID 33484773
- RANBP3 (RAN binding protein 3): ExTRI2; PMID 21093092
- RAPGEF1: ExTRI2 (0 up, 2 down); PMID 23486661
- RAPSN (receptor associated protein of the synapse): ExTRI2 (0 up, 3 down); PMID 18541538, 19704879
- RASSF1: ExTRI2; PMID 31741991, 29382819
- RB1: ExTRI2, TRRUST (1 up, 1 down); PMID 16628468, 23339186, 17620308
- RECK: ExTRI2 (0 up, 3 down); PMID 23333633
- REG3A: ExTRI2; PMID 16314847
- RHOA: ExTRI2 (0 up, 2 down); PMID 23529802, 33217323
- RIPPLY2: ExTRI2 (1 up, 1 down); PMID 18045842
- ROCK1: ExTRI2, TFactS (0 up, 2 down); PMID 15979100, 32913548
- RRM2 (ribonucleotide reductase regulatory subunit M2): ExTRI2 (1 up, 1 down); PMID 17693683, 37582207
- RUVBL2: ExTRI2; PMID 31572066
- RYK: ExTRI2; PMID 34409981
- S100A7: ExTRI2; PMID 18223693
- S1PR1: ExTRI2 (1 up, 1 down); PMID 28302627, 34623920
- SALL1: ExTRI2; PMID 31040265
- SCARA5: ExTRI2 (0 up, 4 down); PMID 29189991, 27793664, 30249289
- SCN5A: ExTRI2, Pavlidis2021 (0 up, 26 down); PMID 27068063, 31419437, 37226398, 31125668, 37679791, 37880339, 34489488
- SCX: ExTRI2 (1 up, 3 down); PMID 28750046, 36546925
- SDC2: ExTRI2, TFactS (0 up, 6 down); PMID 15473860, 22550000, 20530678
- SEMA3A: ExTRI2 (0 up, 5 down); PMID 35759940, 30862786, 37227110, 37098842
- SEMA3B: ExTRI2 (1 up, 1 down); PMID 26723579
- SENP1: ExTRI2; PMID 32093760
- SETDB1: ExTRI2 (0 up, 3 down); PMID 36316108
- SFRP1: ExTRI2 (7 up, 16 down); PMID 16908522, 27459115, 28605875, 28425477, 33282723, 18296608, 16523202, 27539752 and 18 more
- SFRP2 (secreted frizzled related protein 2): ExTRI2 (3 up, 6 down); PMID 29462326, 21571909, 28645312, 26822534, 30053090, 28038351, 19001373, 28851501 and 2 more
- SFRP4 (secreted frizzled related protein 4): ExTRI2, TFactS (3 up, 10 down); PMID 15579438, 35589066, 30735730, 18484682, 33278391, 37054536, 25036934, 35306501 and 4 more
- SFTPA1 (surfactant protein A1): ExTRI2 (0 up, 2 down); PMID 26472220
- SFTPB: ExTRI2; PMID 16940239
- SFTPD: ExTRI2 (0 up, 2 down); PMID 26472220
- SH3BP4 (SH3 domain binding protein 4): ExTRI2; PMID 30811977
- SIAH1: ExTRI2; PMID 30323224, 35960109, 19607803
- SIRT2 (sirtuin 2): ExTRI2 (0 up, 2 down); PMID 33450304, 38123979
- SIRT3 (sirtuin 3): ExTRI2; PMID 30547809
- SIRT7: ExTRI2; PMID 30627559
- SIX4: ExTRI2; PMID 37968995
- SLC22A12: ExTRI2; PMID 34044255
- SLC2A4: ExTRI2 (0 up, 2 down); PMID 29540328, 32814067, 36807886
- SLC2A9: ExTRI2; PMID 34044255
- SLC34A2: ExTRI2; PMID 26910912
- SLC67A1: ExTRI2; PMID 26868975
- SLCO2A1: ExTRI2 (0 up, 4 down); PMID 23033009
- SMAD2: ExTRI2 (1 up, 1 down); PMID 28750046, 28160566
- SMAD3: ExTRI2 (2 up, 2 down); PMID 19335981, 20943078, 24820054, 20811694, 28750046
- SMYD1: ExTRI2; PMID 19620969
- SNCA: ExTRI2; PMID 37088155
- SOCS1: ExTRI2; PMID 17579030
- SOD1: ExTRI2; PMID 30610453
- SOST: ExTRI2 (1 up, 14 down); PMID 25836764, 25837159, 30076958, 35563144, 31985018, 19419300, 28937990, 36442735 and 10 more
- SOX10: ExTRI2, TFactS (1 up, 2 down); PMID 18950534, 32238882, 37871667
- SOX18: ExTRI2 (1 up, 1 down); PMID 31529503, 32858034
- SOX6: ExTRI2 (0 up, 2 down); PMID 36369428, 36344976
- SOX7: ExTRI2 (3 up, 2 down); PMID 23460868, 27058905, 25297608, 29029454
- SPARC: ExTRI2 (1 up, 1 down); PMID 34624572, 26661118
- SPEN: ExTRI2; PMID 17234755
- SPHK2: ExTRI2; PMID 37968995
- SPI1: ExTRI2 (1 up, 1 down); PMID 36627782, 30412053
- SPRY4: ExTRI2; PMID 32105664, 16465403
- SQSTM1 (sequestosome 1): ExTRI2, Pavlidis2021 (0 up, 6 down); PMID 23736261, 29313411
- SREBF1: ExTRI2 (0 up, 5 down); PMID 32919095, 23347184, 20041157, 35140289, 37591442
- STAR (steroidogenic acute regulatory protein): ExTRI2 (1 up, 1 down); PMID 17211444, 19819952, 21915818, 20371632, 12949260
- STAT1: ExTRI2; PMID 29724817
- STT3A: ExTRI2 (1 up, 1 down); PMID 36348350, 37658376
- STX3: ExTRI2; PMID 33288782
- SUFU: ExTRI2; PMID 33848981
- SYNPO: ExTRI2; PMID 28277542
- TBX2: ExTRI2 (1 up, 1 down); PMID 17519333, 20624445
- TCF21: ExTRI2; PMID 31662443
- TCF7L1 (transcription factor 7 like 1): ExTRI2 (2 up, 2 down); PMID 26675138, 23810553, 31322782, 31987502, 18202148, 37021585
- TFAP2A: ExTRI2; PMID 27592552
- TGFBR2: ExTRI2; PMID 32544094
- TH: ExTRI2 (1 up, 2 down); PMID 26772978, 32434961, 26606046
- TLR4: ExTRI2 (3 up, 3 down); PMID 35429042, 23081841, 22807038, 29605095
- TMEM88: ExTRI2 (1 up, 2 down); PMID 31401350, 29159713, 23924634
- TMOD1: TFactS; PMID 16132617
- TNFRSF1A: ExTRI2; PMID 25531320
- TNFRSF25 (TNF receptor superfamily member 25): ExTRI2; PMID 19958059
- TNKS: ExTRI2 (0 up, 2 down); PMID 33520373, 26544726
- TNMD: ExTRI2 (0 up, 3 down); PMID 28750046
- TNNT2: ExTRI2 (1 up, 1 down); PMID 24723056, 36085540
- TOP2A: ExTRI2 (1 up, 1 down); PMID 17983804, 32814878, 32977947
- TP53BP1: TFactS; PMID 16959035
- TP53BP2: ExTRI2; PMID 26714478
- TP53I11: TFactS; PMID 16959035
- TPO: ExTRI2, TFactS (0 up, 5 down); PMID 17400807
- TRAF1: ExTRI2; PMID 12398896
- TRAF3: ExTRI2; PMID 19958059
- TRAF6 (TNF receptor associated factor 6): ExTRI2 (1 up, 2 down); PMID 36985977, 36114543
- TSLP: ExTRI2; PMID 28188409
- TUG1: ExTRI2 (1 up, 1 down); PMID 30986552, 32341656
- UCP1: ExTRI2 (0 up, 3 down); PMID 37128605, 29934048, 33503016
- USP34: ExTRI2; PMID 21383061
- USP47: ExTRI2; PMID 36749823, 36813838
- UTRN: ExTRI2; PMID 30981110
- VCAM1: ExTRI2 (2 up, 2 down); PMID 18951693, 28260916, 28137846, 36794234
- VEGFD: ExTRI2 (0 up, 3 down); PMID 12920128, 16685460
- VSX2: ExTRI2; PMID 19596317
- VWF: ExTRI2; PMID 29233846, 36794234
- WIF1: ExTRI2, TFactS (7 up, 10 down); PMID 15579438, 26637809, 36131044, 18484682, 23321667, 16575872, 16488995, 30053090 and 10 more
- WT1: ExTRI2 (1 up, 6 down); PMID 15540161, 25071087, 32888352, 35111054, 29069662, 21663736
- XBP1: ExTRI2 (0 up, 2 down); PMID 31063235, 27474884
- YBX1: ExTRI2 (1 up, 1 down); PMID 34988202
- YWHAZ (tyrosine 3-monooxygenase/tryptophan 5-monooxygenase activation protein zeta): ExTRI2 (1 up, 1 down); PMID 19958059, 28666999
- ZFAS1: ExTRI2; PMID 34268302
- ZFP36: ExTRI2 (1 up, 2 down); PMID 32784485, 32158228
- ZRANB1: ExTRI2; PMID 32777532

Targets with no sign in the literature, given a positive sign by the database's default rules (301):
- AARSD1: ExTRI2; PMID 35044082
- ABCG1: ExTRI2; PMID 34539880
- ABL1: ExTRI2; PMID 37943631
- ACE: ExTRI2; PMID 26808707
- ACKR3: ExTRI2; PMID 33664415
- ACSL3: ExTRI2; PMID 37294538
- ACTN1: ExTRI2; PMID 38057867
- ACY1 (aminoacylase 1): ExTRI2; PMID 36428796
- ADAMTS20: ExTRI2; PMID 18480165
- ADGRE5: ExTRI2; PMID 16929497
- AGER: ExTRI2; PMID 34488598, 30964179
- AGR2: ExTRI2; PMID 31178140
- AGT: ExTRI2; PMID 26808707
- AJUBA (ajuba LIM protein): ExTRI2; PMID 29034103
- ALOX5: ExTRI2; PMID 37695758
- ALPI: ExTRI2; PMID 28881589
- AMER3: ExTRI2; PMID 34373562
- ANGPT1: ExTRI2; PMID 37227110, 31900217
- ANGPTL7: ExTRI2; PMID 16685428
- ANLN: ExTRI2; PMID 24809965
- APOE: ExTRI2; PMID 24365184, 28635355
- AQP4: ExTRI2; PMID 27003605
- ARC: ExTRI2; PMID 30674535
- ATF4: ExTRI2; PMID 37759400
- ATF6: ExTRI2; PMID 29483204
- ATP2A3: ExTRI2; PMID 15972967
- BEX1: ExTRI2; PMID 16959394
- BOP1 (BOP1 ribosomal biogenesis factor): ExTRI2; PMID 26156959
- CACNA1B: ExTRI2; PMID 20615089
- CACNA2D2: ExTRI2; PMID 23157480
- CALB2: ExTRI2; PMID 23157480
- CAMK4: ExTRI2; PMID 19711354
- CASC8: ExTRI2; PMID 36829596
- CBX2: ExTRI2; PMID 32547214
- CCAR1 (cell division cycle and apoptosis regulator 1): ExTRI2; PMID 37068332
- CCDC80: ExTRI2; PMID 31712448
- CD80: ExTRI2; PMID 35710882
- CD8A: ExTRI2; PMID 31812723
- CDC7: ExTRI2; PMID 33599894
- CDCP1: ExTRI2; PMID 34252039
- CDH11: ExTRI2; PMID 19274078
- CDH17: ExTRI2; PMID 28387908
- CDK1: ExTRI2; PMID 26223925
- CDK12 (cyclin dependent kinase 12): ExTRI2; PMID 32489449
- CDKN2B-AS1: ExTRI2; PMID 32310822
- CEBPD (CCAAT enhancer binding protein delta): ExTRI2; PMID 25771860
- CELSR3: ExTRI2; PMID 32724347
- CER1: TFactS; PMID 10525541
- CHGA: ExTRI2, TRRUST; PMID 21551321, 18218726, 19131506
- CNR1: ExTRI2; PMID 30498363
- COL10A1: ExTRI2; PMID 22513174
- COMP: ExTRI2; PMID 30903650
- CRIPTO3: ExTRI2; PMID 14623818
- CSNK1E: ExTRI2; PMID 12368205
- CTNNA3: ExTRI2; PMID 14559775
- CTNND1: ExTRI2; PMID 8808291, 31131404, 21385933
- CTSH: ExTRI2; PMID 24312905
- CUL4B: ExTRI2; PMID 30483755
- CX3CR1: ExTRI2; PMID 27616703
- CYBB: ExTRI2; PMID 30610453
- CYP11A1: ExTRI2; PMID 20371632, 22128028
- CYP4F3: ExTRI2; PMID 26259606, 21237236, 35701181
- DACT3 (dishevelled binding antagonist of beta catenin 3): ExTRI2; PMID 28108314
- DAND5 (DAN domain BMP antagonist family member 5): ExTRI2; PMID 23707899
- DAPK1 (death associated protein kinase 1): ExTRI2; PMID 28740751
- DDX49: ExTRI2; PMID 31749282
- DEAF1: ExTRI2; PMID 19235837
- DHX33: ExTRI2; PMID 32004669
- DLAT: ExTRI2; PMID 36544660
- DLL3: ExTRI2; PMID 20682331
- DOC2B: ExTRI2; PMID 35500882
- DPAGT1: ExTRI2; PMID 20693288, 24742667, 23178939, 22341307
- DPP4 (dipeptidyl peptidase 4): ExTRI2; PMID 34808238
- DRD2: ExTRI2; PMID 24203573
- DSC1: ExTRI2; PMID 19759396
- DSG1: ExTRI2; PMID 19759396
- EFNB3: ExTRI2; PMID 16596216
- EIF4E: ExTRI2; PMID 10229202, 27981621
- ELANE: ExTRI2; PMID 14594802
- EPHA7 (EPH receptor A7): ExTRI2; PMID 16596241
- ERO1A: ExTRI2; PMID 33559868
- ESR2: ExTRI2; PMID 17079480
- F2R: ExTRI2; PMID 25364818
- FAT1: ExTRI2; PMID 29034103
- FBXW4: ExTRI2; PMID 16691619
- FGFR1: ExTRI2; PMID 20615089
- FOXF2: ExTRI2; PMID 33665890, 35259424
- FOXP2: ExTRI2; PMID 33284517
- FOXQ1: ExTRI2; PMID 34680448, 33665890
- FUZ (fuzzy planar cell polarity protein): ExTRI2; PMID 21935430
- FZD6: ExTRI2; PMID 32822074
- GABBR2: ExTRI2; PMID 37576707
- GABRA3 (gamma-aminobutyric acid type A receptor subunit alpha3): ExTRI2; PMID 23157480
- GAL: ExTRI2; PMID 22173911
- GAS5: ExTRI2; PMID 37229651
- GATAD2B: ExTRI2; PMID 36770598
- GDF5: ExTRI2; PMID 31173667
- GJB2: ExTRI2; PMID 22420773
- GJB3: ExTRI2; PMID 22420773
- GJC1: ExTRI2; PMID 22420773
- GNRHR: ExTRI2; PMID 18218726
- GPA33: ExTRI2; PMID 26398937
- GPRIN3: ExTRI2; PMID 33254176
- GRHL3: ExTRI2; PMID 30283008
- GSN: ExTRI2; PMID 27798885
- GSTK1: ExTRI2; PMID 22300019
- GSTM3: ExTRI2; PMID 21483640
- GZMB: ExTRI2; PMID 31812723
- HBG1 (hemoglobin subunit gamma 1): ExTRI2; PMID 35942209
- HGS: ExTRI2; PMID 26715116
- HNRNPC: ExTRI2; PMID 33408815
- HNRNPK: ExTRI2; PMID 32585241
- HOTTIP: ExTRI2; PMID 30809864
- HOXA13: ExTRI2; PMID 33896818
- HOXB5: ExTRI2; PMID 35044082
- HPSE: ExTRI2; PMID 19360105
- HRAS: ExTRI2; PMID 19240121
- HSF2: ExTRI2; PMID 20538055
- IGF2R: ExTRI2; PMID 31480672
- IGFBP3: ExTRI2; PMID 37365579
- IKBKE: ExTRI2; PMID 28523736
- ITGA6: ExTRI2; PMID 35044082
- ITGA9: ExTRI2; PMID 28116168
- ITGB8: ExTRI2; PMID 26515729
- JRK: ExTRI2; PMID 26455321
- KCNA6: ExTRI2; PMID 23157480
- KCNH8: ExTRI2; PMID 23157480
- KCNJ13: ExTRI2; PMID 36711918, 37873566
- KCNJ8: ExTRI2; PMID 36711918, 37873566
- KDM5B (lysine demethylase 5B): ExTRI2; PMID 31815040
- KDM7A (lysine demethylase 7A): ExTRI2; PMID 34863303
- KIF3A: ExTRI2; PMID 36594221
- KIFC3: ExTRI2; PMID 36051093
- KLB: ExTRI2; PMID 37350415
- KLF8: ExTRI2; PMID 22761862
- LAMA5: ExTRI2; PMID 33629734
- LARGE2: ExTRI2; PMID 32586342
- LASP1: ExTRI2; PMID 36791996
- LEFTY1: ExTRI2; PMID 23592333
- LGR4: ExTRI2; PMID 26333992
- LHB: ExTRI2; PMID 18218726
- LHX1: ExTRI2; PMID 10662781
- LIMK2: ExTRI2; PMID 31695759
- LMNA: ExTRI2; PMID 31397869, 22560296
- LRG1: ExTRI2; PMID 34373562
- LRRC71 (leucine rich repeat containing 71): ExTRI2; PMID 35044082
- MAF: ExTRI2; PMID 18652817
- MAFB: ExTRI2; PMID 26636186, 31068290
- MAGI1: ExTRI2; PMID 22392736, 31018940
- MAP4K4: ExTRI2; PMID 36287174
- MED12: ExTRI2; PMID 29066531
- MED19 (mediator complex subunit 19): ExTRI2; PMID 35044082
- MED24: ExTRI2; PMID 35044082
- MEIS3: ExTRI2; PMID 20356957
- MESP2: ExTRI2; PMID 18045842
- MIR146B: ExTRI2; PMID 30452118
- MIR181A2: ExTRI2; PMID 21711587
- MIR181B2: ExTRI2; PMID 21711587
- MIR25: ExTRI2; PMID 32283909
- MIR4262: ExTRI2; PMID 33469312
- MKI67 (marker of proliferation Ki-67): ExTRI2; PMID 34435052
- MLLT6: ExTRI2; PMID 11522623
- MLXIPL: ExTRI2; PMID 32919095
- MPPED1: ExTRI2; PMID 20503375
- MPZ: ExTRI2; PMID 21715627, 21389228
- MSGN1: ExTRI2; PMID 21750544
- MSN: ExTRI2; PMID 37446127
- NCOA2 (nuclear receptor coactivator 2): TRRUST; PMID 16141201
- NEK2: ExTRI2; PMID 32392924
- NELL1: ExTRI2; PMID 31173667
- NFIL3: ExTRI2; PMID 26156959
- NFKB2: ExTRI2; PMID 32033410
- NKX3-1: ExTRI2; PMID 23300485
- NODAL: ExTRI2; PMID 21047506, 36179694, 29786110
- NPEPPS: ExTRI2; PMID 18218096
- NR1I3: ExTRI2; PMID 22300019
- NR5A1 (nuclear receptor subfamily 5 group A member 1): ExTRI2; PMID 17244763
- NTRK1: ExTRI2; PMID 17089037
- NTS: ExTRI2; PMID 25098665
- NUMA1: ExTRI2; PMID 27070088
- NUSAP1: ExTRI2; PMID 32651974
- OIP5: ExTRI2; PMID 28184024
- OLFM4: ExTRI2; PMID 26973250
- OLIG3: ExTRI2; PMID 17150208
- P4HB: ExTRI2; PMID 32565952
- PADI1: ExTRI2; PMID 24239508
- PAWR: ExTRI2; PMID 37024613
- PELP1: ExTRI2; PMID 32309805
- PGF: ExTRI2; PMID 31173667
- PIK3R1: ExTRI2; PMID 17620308, 27157990, 15662032
- PKP1: ExTRI2; PMID 24056861, 32650131, 33385445
- PKP3: ExTRI2; PMID 12707304
- PKP4: ExTRI2; PMID 15304078, 12615965
- PLAGL1: ExTRI2; PMID 35763656
- PLCD1: ExTRI2; PMID 37460940
- PLOD3 (procollagen-lysine,2-oxoglutarate 5-dioxygenase 3): ExTRI2; PMID 32190155
- PMEPA1 (prostate transmembrane protein, androgen induced 1): ExTRI2; PMID 20889500
- PMP22: ExTRI2; PMID 28336807, 21715627, 29107899, 21389228
- PON2: ExTRI2; PMID 27322774
- PPARA: ExTRI2; PMID 29650531
- PPP2CA: ExTRI2; PMID 29530069
- PRDM1: ExTRI2; PMID 28668474
- PRDM9: ExTRI2; PMID 27129219
- PRMT1: ExTRI2; PMID 28978671
- PROCR: ExTRI2; PMID 34281556
- PROP1: ExTRI2; PMID 22086512
- PTGES: ExTRI2; PMID 19035518
- PTP4A2: ExTRI2; PMID 25193986
- PTPRB (protein tyrosine phosphatase receptor type B): ExTRI2; PMID 29233846
- PTPRZ1: ExTRI2; PMID 29059162
- PYGB: ExTRI2; PMID 31627092
- RAD21 (RAD21 cohesin complex component): ExTRI2; PMID 25464844
- RALBP1: ExTRI2; PMID 21565795
- RARB: ExTRI2; PMID 20945346
- RARG: ExTRI2, TFactS; PMID 10495268, 18484682
- RASAL1: ExTRI2; PMID 18992247
- REST: ExTRI2, TFactS; PMID 14575694, 32859226
- REXO2: ExTRI2; PMID 23955570
- RGL2: ExTRI2; PMID 33917100
- RMI2: ExTRI2; PMID 37875822
- RPN2: ExTRI2; PMID 33087705
- RPRD1A (regulation of nuclear pre-mRNA domain containing 1A): ExTRI2; PMID 28695988
- RSPO3: ExTRI2; PMID 37998393, 24275095
- RUVBL1: ExTRI2; PMID 36959122
- RXRA: ExTRI2; PMID 18196974
- S100A8: ExTRI2; PMID 34561292
- S100A9: ExTRI2; PMID 34561292
- SACK1A: ExTRI2; PMID 36797256
- SCRIB: ExTRI2; PMID 35509839
- SEMA3E: ExTRI2; PMID 37227110
- SERP1: ExTRI2; PMID 35419615
- SLC22A17 (solute carrier family 22 member 17): ExTRI2; PMID 30404645
- SLC25A22: ExTRI2; PMID 27451147
- SLC38A5: ExTRI2; PMID 36454214
- SLC6A14: ExTRI2; PMID 32219372
- SLIT1: ExTRI2; PMID 16211308
- SMARCB1: ExTRI2; PMID 35044082
- SMARCD3: ExTRI2; PMID 22711842
- SMARCE1: ExTRI2; PMID 35044082
- SMOX: ExTRI2; PMID 34959833
- SNAP29: ExTRI2; PMID 20615089
- SNHG5: ExTRI2; PMID 30854143
- SOX1: ExTRI2; PMID 25945099
- SOX11: ExTRI2; PMID 31327063
- SOX8: ExTRI2; PMID 26108792
- SPIN1: ExTRI2; PMID 34753384
- SPINK1: ExTRI2; PMID 28631187
- SPINK5: ExTRI2; PMID 30868765
- SPRED1: ExTRI2; PMID 16465403
- SPRED2: ExTRI2; PMID 16465403
- SPRED3: ExTRI2; PMID 16465403
- SPRY1: ExTRI2; PMID 16465403
- SPRY3: ExTRI2; PMID 16465403
- SRY: ExTRI2; PMID 36344976
- ST3GAL5: ExTRI2; PMID 31440132
- STK32A: ExTRI2; PMID 28116168
- STK4: ExTRI2; PMID 32741119
- SUZ12: ExTRI2; PMID 12533679
- SYK: ExTRI2; PMID 34252536
- SYT17: ExTRI2; PMID 27733613
- TAF6L: ExTRI2; PMID 35044082
- TBL1XR1: ExTRI2; PMID 26740553
- TBX5: ExTRI2; PMID 26212321
- TCOF1: ExTRI2; PMID 37935810
- TGFA: ExTRI2; PMID 21145869
- TGM2: ExTRI2; PMID 32816372
- TIMP1: ExTRI2; PMID 35127683
- TIMP2: ExTRI2; PMID 30896882
- TIMP3: ExTRI2; PMID 35127683
- TJP2: ExTRI2; PMID 23034938
- TP63: ExTRI2, NTNU Curated; PMID 18615589, 21643019
- TRAF2: ExTRI2; PMID 36287174
- TRIM36: ExTRI2; PMID 36068629
- TRPC3: ExTRI2; PMID 36334642
- TULP3: ExTRI2; PMID 28916710
- UBE2V1: ExTRI2; PMID 35960109
- UCN3: ExTRI2; PMID 31900217
- UHRF1: ExTRI2; PMID 25349215
- UPK1B: ExTRI2; PMID 30229818
- USP22: ExTRI2; PMID 29689565
- USP25: ExTRI2; PMID 35450028
- USP28: ExTRI2; PMID 36462492
- USP48 (ubiquitin specific peptidase 48): ExTRI2; PMID 35413838
- VAV2: ExTRI2; PMID 30955235
- VGLL1: ExTRI2; PMID 31816819, 33069758
- VHL: ExTRI2; PMID 18673245
- VPS26A: ExTRI2; PMID 37005781
- VPS4B: ExTRI2; PMID 27247351, 31218890
- WNT8A: ExTRI2; PMID 29059162
- WNT8B: ExTRI2; PMID 31761677, 29510649
- WWP2: ExTRI2; PMID 34546340
- WWTR1: ExTRI2; PMID 32283103
- XIRP1: ExTRI2; PMID 18682726
- XIST: ExTRI2; PMID 29679755
- XRCC5: ExTRI2; PMID 26713771
- XRCC6 (X-ray repair cross complementing 6): ExTRI2; PMID 26713771
- YPEL3: ExTRI2; PMID 29988027
- ZFP82: ExTRI2; PMID 28677721
- ZG16: ExTRI2; PMID 27880730
- ZIC1: ExTRI2; PMID 20676061
- ZIC4: ExTRI2; PMID 36563144

Regulator: CTNNB1 (catenin beta 1)
